Organism: Mus musculus (Mouse)

Member: Leukotriene A-4 hydrolase, gene Lta4h, UniProt P24527, EC 3.3.2.6, 3.4.11.4
  leukotriene A4 + H2O => leukotriene B4 [RHEA:22324] PMID:1881903, PMID:9287304
  (5S,6S)-epoxy-(18R)-hydroxy-(7E,9E,11Z,14Z,16E)-eicosapentaenoate + H2O => resolvin E1 [RHEA:50272]
  (5S,6S)-epoxy-(18S)-hydroxy-(7E,9E,11Z,14Z,16E)-eicosapentaenoate + H2O => 18S-resolvin E1 [RHEA:51988]
  Release of the N-terminal residue from a tripeptide. PMID:1881903, PMID:20813919
  leukotriene A5 + H2O => leukotriene B5 [RHEA:85599]
  Cofactors: Zn(2+)
  Regulation: Inhibited by bestatin (By similarity). The epoxide hydrolase activity is restrained by suicide inactivation that involves binding of LTA4 to Tyr-379 (PubMed:9287304). 4-(4-benzylphenyl)thiazol-2-amine (ARM1) selectively inhibits the epoxide hydrolase activity (By similarity).
  Location: Cytoplasm
  Evidence for the pathway: experimental (PMID:1881903, PMID:9287304)
Member: Cytosolic phospholipase A2, gene Pla2g4a, UniProt P47713, EC 3.1.1.4, 3.1.1.5
  a 1,2-diacyl-sn-glycero-3-phosphocholine + H2O => a 1-acyl-sn-glycero-3-phosphocholine + a fatty acid + H(+) [RHEA:15801] PMID:1904318
  a 1-O-alkyl-2-acyl-sn-glycero-3-phosphocholine + H2O => a 1-O-alkyl-sn-glycero-3-phosphocholine + a fatty acid + H(+) [RHEA:36231]
  a 1-acyl-sn-glycero-3-phosphocholine + H2O => sn-glycerol 3-phosphocholine + a fatty acid + H(+) [RHEA:15177]
  1-hexadecanoyl-2-(5Z,8Z,11Z,14Z-eicosatetraenoyl)-sn-glycero-3-phosphocholine + H2O => 1-hexadecanoyl-sn-glycero-3-phosphocholine + (5Z,8Z,11Z,14Z)-eicosatetraenoate + H(+) [RHEA:40427]
  1,2-di-(5Z,8Z,11Z,14Z-eicosatetraenoyl)-sn-glycero-3-phosphocholine + H2O => 1-(5Z,8Z,11Z,14Z-eicosatetraenoyl)-sn-glycero-3-phosphocholine + (5Z,8Z,11Z,14Z)-eicosatetraenoate + H(+) [RHEA:41075]
  1-octadecanoyl-2-(5Z,8Z,11Z,14Z-eicosatetraenoyl)-sn-glycero-3-phosphocholine + H2O => 1-octadecanoyl-sn-glycero-3-phosphocholine + (5Z,8Z,11Z,14Z)-eicosatetraenoate + H(+) [RHEA:40519] PMID:9403693
  1-hexadecanoyl-2-(9Z,12Z-octadecadienoyl)-sn-glycero-3-phosphocholine + H2O => (9Z,12Z)-octadecadienoate + 1-hexadecanoyl-sn-glycero-3-phosphocholine + H(+) [RHEA:40811]
  1-octadecanoyl-2-(9Z,12Z,15Z-octadecatrienoyl)-sn-glycero-3-phosphocholine + H2O => (9Z,12Z,15Z)-octadecatrienoate + 1-octadecanoyl-sn-glycero-3-phosphocholine + H(+) [RHEA:41307]
  1-(5Z,8Z,11Z,14Z-eicosatetraenoyl)-2-hexadecanoyl-sn-glycero-3-phosphocholine + H2O => 1-(5Z,8Z,11Z,14Z-eicosatetraenoyl)-sn-glycero-3-phosphocholine + hexadecanoate + H(+) [RHEA:41071]
  1-O-hexadecyl-2-(5Z,8Z,11Z,14Z)-eicosatetraenoyl-sn-glycero-3-phosphocholine + H2O => 1-O-hexadecyl-sn-glycero-3-phosphocholine + (5Z,8Z,11Z,14Z)-eicosatetraenoate + H(+) [RHEA:41067]
  1,2-di-(9Z-octadecenoyl)-sn-glycero-3-phospho-(1'-sn-glycerol) + H2O => 1-(9Z-octadecenoyl)-sn-glycero-3-phospho-(1'-sn-glycerol) + (9Z)-octadecenoate + H(+) [RHEA:41123]
  1-octadecanoyl-2-(5Z,8Z,11Z,14Z-eicosatetraenoyl)-sn-glycero-3-phosphate + H2O => 1-octadecanoyl-sn-glycero-3-phosphate + (5Z,8Z,11Z,14Z)-eicosatetraenoate + H(+) [RHEA:40451]
  1-hexadecanoyl-sn-glycero-3-phosphocholine + H2O => sn-glycerol 3-phosphocholine + hexadecanoate + H(+) [RHEA:40435]
  2-(prostaglandin E2)-sn-glycero-3-phosphoethanolamine + H2O => sn-glycero-3-phosphoethanolamine + prostaglandin E2 + H(+) [RHEA:53704]
  2-[(15S)-hydroxy-(5Z,8Z,11Z,13E)-eicosatetraenoyl]-sn-glycero-3-phosphocholine + H2O => (15S)-hydroxy-(5Z,8Z,11Z,13E)-eicosatetraenoate + sn-glycerol 3-phosphocholine + H(+) [RHEA:53700]
  2-[(15R)-hydroxy-(5Z,8Z,11Z,13E)-eicosatetraenoyl]-sn-glycero-3-phosphocholine + H2O => (15R)-hydroxy-(5Z,8Z,11Z,13E)-eicosatetraenoate + sn-glycerol 3-phosphocholine + H(+) [RHEA:53696]
  2-(prostaglandin E2)-sn-glycero-3-phosphocholine + H2O => prostaglandin E2 + sn-glycerol 3-phosphocholine + H(+) [RHEA:53692]
  2-[(11R)-hydroxy-(5Z,8Z,12E,14Z)-eicosatetraenoyl]-sn-glycero-3-phosphocholine + H2O => (11R)-hydroxy-(5Z,8Z,12E,14Z)-eicosatetraenoate + sn-glycerol 3-phosphocholine + H(+) [RHEA:53688]
  1-(5Z,8Z,11Z,14Z-eicosatetraenoyl)-2-O-hexadecyl-sn-glycero-3-phosphocholine + H2O => 2-O-hexadecyl-sn-glycero-3-phosphocholine + (5Z,8Z,11Z,14Z)-eicosatetraenoate + H(+) [RHEA:41271]
  1-octadecanoyl-2-(5Z,8Z,11Z,14Z-eicosatetraenoyl)-sn-glycero-3-phosphocholine + glycerol => 1-(5Z,8Z,11Z,14Z-eicosatetraenoyl)-glycerol + 1-octadecanoyl-sn-glycero-3-phosphocholine [RHEA:41099]
  1-octadecanoyl-2-(9Z,12Z,15Z-octadecatrienoyl)-sn-glycero-3-phosphocholine + glycerol => 1-(9Z,12Z,15Z-octadecatrienoyl)-glycerol + 1-octadecanoyl-sn-glycero-3-phosphocholine [RHEA:41087]
  Regulation: Activated by cytosolic calcium, which is necessary for binding to membrane lipids (PubMed:1904318). Activated by phosphorylation in response to mitogenic stimuli (PubMed:10978317). Stimulated by agonists such as ATP and thrombin (PubMed:10978317).
  Location: Cytoplasm. Golgi apparatus membrane. Nucleus envelope
  Function: Has primarily calcium-dependent phospholipase and lysophospholipase activities, with a major role in membrane lipid remodeling and biosynthesis of lipid mediators of the inflammatory response (PubMed:1904318, PubMed:9403692, PubMed:9403693). Plays an important role in embryo implantation and parturition through its ability to trigger prostanoid production (PubMed:9403692, PubMed:9403693). Preferentially hydrolyzes the ester bond of the fatty acyl group attached at sn-2 position of phospholipids (phospholipase A2 activity). Selectively hydrolyzes sn-2 arachidonoyl group from membrane phospholipids, providing the precursor for eicosanoid biosynthesis via the cyclooxygenase pathway. In an alternative pathway of eicosanoid biosynthesis, hydrolyzes sn-2 fatty acyl chain of eicosanoid lysophospholipids to release free bioactive eicosanoids. Hydrolyzes the ester bond of the fatty acyl group attached at sn-1 position of phospholipids (phospholipase A1 activity) only if an ether linkage rather than an ester linkage is present at the sn-2 position. This hydrolysis is not stereospecific. Has calcium-independent phospholipase A2 and lysophospholipase activities in the presence of phosphoinositides. Has O-acyltransferase activity. Catalyzes the transfer of fatty acyl chains from phospholipids to a primary hydroxyl group of glycerol (sn-1 or sn-3), potentially contributing to monoacylglycerol synthesis (By similarity).
  Evidence for the pathway: by similarity
Member: Phospholipase A2 group V, gene Pla2g5, UniProt P97391, EC 3.1.1.4
  a 1,2-diacyl-sn-glycero-3-phosphocholine + H2O = a 1-acyl-sn-glycero-3-phosphocholine + a fatty acid + H(+) [RHEA:15801] PMID:14962950
  1-hexadecanoyl-2-(9Z-octadecenoyl)-sn-glycero-3-phosphocholine + H2O => 1-hexadecanoyl-sn-glycero-3-phosphocholine + (9Z)-octadecenoate + H(+) [RHEA:38779] PMID:14962950
  1-hexadecanoyl-2-(5Z,8Z,11Z,14Z-eicosatetraenoyl)-sn-glycero-3-phosphocholine + H2O => 1-hexadecanoyl-sn-glycero-3-phosphocholine + (5Z,8Z,11Z,14Z)-eicosatetraenoate + H(+) [RHEA:40427]
  1-hexadecanoyl-2-(9Z,12Z-octadecadienoyl)-sn-glycero-3-phosphoethanolamine + H2O => 1-hexadecanoyl-sn-glycero-3-phosphoethanolamine + (9Z,12Z)-octadecadienoate + H(+) [RHEA:40815]
  1-hexadecanoyl-2-(5Z,8Z,11Z,14Z-eicosatetraenoyl)-sn-glycero-3-phosphoethanolamine + H2O => 1-hexadecanoyl-sn-glycero-3-phosphoethanolamine + (5Z,8Z,11Z,14Z)-eicosatetraenoate + H(+) [RHEA:40431]
  1-octadecanoyl-2-(5Z,8Z,11Z,14Z-eicosatetraenoyl)-sn-glycero-3-phospho-(1D-myo-inositol) + H2O => 1-octadecanoyl-sn-glycero-3-phospho-(1D-myo-inositol) + (5Z,8Z,11Z,14Z)-eicosatetraenoate + H(+) [RHEA:41215]
  1-hexadecanoyl-2-(9Z-octadecenoyl)-sn-glycero-3-phosphoglycerol + H2O => 1-hexadecanoyl-sn-glycero-3-phosphoglycerol + (9Z)-octadecenoate + H(+) [RHEA:44524] PMID:14962950
  N-hexadecanoyl-1,2-di-(9Z-octadecenoyl)-sn-glycero-3-phosphoethanolamine + H2O => N-hexadecanoyl-1-(9Z-octadecenoyl)-sn-glycero-3-phosphoethanolamine + (9Z)-octadecenoate + H(+) [RHEA:45424]
  1'-[1,2-di-(9Z-octadecenoyl)-sn-glycero-3-phospho]-3'-[1-(9Z-octadecenoyl)-sn-glycero-3-phospho]-glycerol + H2O => 1',3'-bis-[1-(9Z-octadecenoyl)-sn-glycero-3-phospho]-glycerol + (9Z)-octadecenoate + H(+) [RHEA:40467]
  1',3'-bis[1,2-di-(9Z-octadecenoyl)-sn-glycero-3-phospho]-glycerol + H2O => 1'-[1,2-di-(9Z-octadecenoyl)-sn-glycero-3-phospho]-3'-[1-(9Z-octadecenoyl)-sn-glycero-3-phospho]-glycerol + (9Z)-octadecenoate + H(+) [RHEA:40463]
  Cofactors: Ca(2+)
  Location: Secreted. Cell membrane. Cytoplasmic vesicle, phagosome. Recycling endosome. Golgi apparatus, cis-Golgi network. Golgi apparatus, trans-Golgi network
  Function: Secretory calcium-dependent phospholipase A2 that primarily targets extracellular phospholipids. Hydrolyzes the ester bond of the fatty acyl group attached at sn-2 position of phospholipids (phospholipase A2 activity), preferentially releasing fatty acyl groups with a low degree of unsaturation such as oleoyl (C18:1) and linoleoyl (C18:2) groups (PubMed:14962950). Hydrolyzes low-density lipoprotein (LDL) phospholipids releasing unsaturated fatty acids that drive macrophage polarization toward an M2 phenotype (PubMed:14962950, PubMed:24910243). May act in an autocrine and paracrine manner. Contributes to lipid remodeling of cellular membranes at different subcellular locations and generation of lipid mediators involved in pathogen clearance. Cleaves sn-2 fatty acyl chains of cardiolipin, a major component of the inner membrane of mitochondria and bacterial membranes (By similarity). Promotes phagocytosis of bacteria in macrophages through production of lysophosphatidylethanolamines (By similarity). Displays bactericidal activity against Gram-positive bacteria by directly hydrolyzing the phospholipids of the bacterial membrane (PubMed:11694541, PubMed:16407308). Promotes phagocytosis and killing of ingested fungi likely through controlling phagosome-lysosome fusion and phagosome maturation (PubMed:19342668). Plays a role in biosynthesis of cysteinyl leukotrienes (CysLTs) in myeloid cells (By similarity). In eosinophils, triggers perinuclear arachidonate release and LTC4 synthesis in a PLA2G4A-independent way (By similarity). In neutrophils, amplifies CysLTs biosynthesis initiated by PLA2G4A (By similarity). Promotes immune complex clearance in macrophages via stimulating synthesis of CysLTs, which act through CYSLTR1 to trigger phagocytosis (PubMed:20432503). May regulate antigen processing in antigen-presenting cells (PubMed:20817863). In pulmonary macrophages regulates IL33 production required for activation of group 2 innate lymphoid cells (PubMed:29346348). May play a role in the biosynthesis of N-acyl ethanolamines that regulate energy metabolism. Hydrolyzes N-acyl phosphatidylethanolamines to N-acyl lysophosphatidylethanolamines, which are further cleaved by a lysophospholipase D to release N-acyl ethanolamines (By similarity).
  Evidence for the pathway: by similarity

Pathway: leukotriene B4 biosynthesis (lipid metabolism) in Mus musculus (Mouse).
